1-hydroxyglucobrassicin (cpd32717) in ModelSEED biochemistry

formula C16H19N2O10S2, charge -1, mass 463.453; SMILES O=S(=O)([O-])O/N=C(/Cc1cn(O)c2ccccc12)S[C@@H]1O[C@H](CO)[C@@H](O)[C@H](O)[C@H]1O; InChIKey WKXRXDCADOCIEN-URUUWQEUSA-M

MetaCyc CPD-19470

Formed in:
- O2 + Glucobrassicin + Reduced flavin <=> H2O + H+ + Flavin + 1-hydroxyglucobrassicin (rxn45715)
Consumed in:
- S-Adenosyl-L-methionine + 1-hydroxyglucobrassicin <=> S-Adenosyl-homocysteine + H+ + Neoglucobrassicin (rxn48396)